MNXR170088: reaction in the MetaNetX namespace

Reaction: reduced [NADPH--hemoprotein reductase] (MNXM1090405) + 9,10-epoxy-(12Z)-octadecenoate (MNXM1108383) + O2 (MNXM735438) = oxidized [NADPH--hemoprotein reductase] (MNXM1090406) + 18-hydroxy-9,10-epoxy-(12Z)-octadecenoate (MNXM745266) + H2O (WATER)
Not balanced or not checked.
Compounds:
- reduced [NADPH--hemoprotein reductase] (MNXM1090405; rheaG:11964)
- 9,10-epoxy-(12Z)-octadecenoate (MNXM1108383; chebi:84023), C18H31O3, charge -1, SMILES CCCCC/C=C\CC1OC1CCCCCCCC(=O)[O-]
- O2 (MNXM735438; chebi:15379), O2, charge 0, SMILES O=O
- oxidized [NADPH--hemoprotein reductase] (MNXM1090406; rheaG:11965)
- 18-hydroxy-9,10-epoxy-(12Z)-octadecenoate (MNXM745266; chebi:137467), C18H31O4, charge -1, SMILES O=C([O-])CCCCCCCC1OC1C/C=C\CCCCCO
- H2O (WATER; mnx:WATER), H2O, charge 0, SMILES [H]O[H]

The same reaction in each source database:
- Rhea 53564: 9,10-epoxy-(12Z)-octadecenoate + reduced [NADPH--hemoprotein reductase] + O2 = 18-hydroxy-9,10-epoxy-(12Z)-octadecenoate + oxidized [NADPH--hemoprotein reductase] + H2O + H(+)
